Enzyme class EC 1.3.-.-: Oxidoreductases > Acting on the CH-CH group of donors

Members:

- EC 1.3.1.-: With NAD(+) or NADP(+) as acceptor
- EC 1.3.2.-: With a cytochrome as acceptor
- EC 1.3.3.-: With oxygen as acceptor
- EC 1.3.4.-: With a disulfide as acceptor
- EC 1.3.5.-: With a quinone or related compound as acceptor
- EC 1.3.7.-: With an iron-sulfur protein as acceptor
- EC 1.3.8.-: With a flavin as acceptor
- EC 1.3.98.-: With other, known, acceptors
- EC 1.3.99.-: With other acceptors
